HLA-DQA2
Organism: Homo sapiens
Identifier: P01906
Protein name: HLA class II histocompatibility antigen, DQ alpha 2 chain

Regulation collected from pathway and interaction resources:
- RFX5 (DNA-binding protein RFX5) induces transcription of HLA-DQA2 [ENCODE-distal, KEGG, TRRUST, DoRothEA confidence A; PMID 11258423]
- RFXANK (DNA-binding protein RFXANK) induces transcription of HLA-DQA2 [TRRUST; PMID 11258423]
- RFXAP (Regulatory factor X-associated protein) induces transcription of HLA-DQA2 [TRRUST; PMID 11258423]
- Transcription factors without a cited paper, each regulates transcription of HLA-DQA2: NFYA [HOCOMOCO, JASPAR, KEGG, DoRothEA confidence C]; NFYC [HOCOMOCO, KEGG, DoRothEA confidence C]; STAT1 [KEGG, PAZAR, DoRothEA confidence A]
- Binding partners, no direction known: HLA-DQB1 [HPRD, Macrophage; PMID 9036956]

Intercellular roles and location: cell surface, cell surface ligand, extracellular, intracellular, ligand, plasma membrane, plasma membrane transmembrane, transmembrane, transmembrane predicted